Lipopolysaccharide 1,2-N-acetylglucosaminetransferase (waaU, b3623, UniProt P27242)

Organism: Escherichia coli K-12 MG1655
EC: 2.4.1.-
Location: Membrane; Peripheral membrane protein
General function: Involved in transferase activity, transferring glycosyl groups
Specific function: Adds the terminal N-acetyl-D-glucosamine group on the glucose(II) group of LPS

Pathways
Lipopolysaccharide biosynthesis (PW000831); lipopolysaccharide biosynthesis II (PW001905); lipopolysaccharide biosynthesis III (PW002059)

Reactions
ADP-L-Glycero-D-manno-heptose + glucosyl-glucosyl-galactosyl-glucosyl-inner core oligosaccharide lipid A => ADP + core oligosaccharide lipid A + Hydrogen ion
Uridine diphosphate-N-acetylglucosamine + LPS (1-O-antigen) => Uridine 5'-diphosphate + N-acetyl-D-glucosaminyllipopolysaccharide

Metabolites
ADP; ADP-L-glycero-beta-D-manno-heptose; ADP-L-Glycero-D-manno-heptose; galactosyl-(glucosyl)3-(heptosyl)3-Kdo2-lipid A-bisphosphate; Galactosyl-glucosyl3-heptosyl3-KDO2-lipid A-bisphosphate; Hydrogen ion; Lipid A-core; LPS (1-O-antigen); Uridine 5'-diphosphate; Uridine diphosphate-N-acetylglucosamine

Gene Ontology
Function: catalytic activity; transferase activity
Process: metabolic process

References
PMID 9278503, PMID 16738553, PMID 1624462, PMID 8041620